The Putative Ca2+ Uniporter (GC1qR) Family (TC 9.B.103)
=======================================================

Transporter Classification Database family. Class 9: Incompletely Characterized Transport Systems; subclass 9.B: Putative transport proteins. 3 transport systems.

9.B.103.1.1  Putative trimeric, Calvecin-like, β-stranded, glyco-conjugated Ca2+ uniporter, gC1qR or C1qbp. (282 aas) (MAM33 Superfamily) (Starkov, 2010). Endogenous complement 1q binding protein (C1qbp) regulates mitochondrial permeability transition and post-myocardial infarction remodeling and dysfunction (Gutiérrez-Aguilar et al. 2024).
Example: gC1qR of Homo sapiens (Q07021) [Animals]
Substrates: calcium(2+)
Protein: C1QBP (Q07021) - Complement component 1 Q subcomponent-binding protein, mitochondrial - Homo sapiens (Human) - Mitochondrion matrix
Structures: 1P32, 3RPX, 6SZW
PMIDs: 8262387, 8195709, 11278463, 15489334, 1830244, 8567680, 10823864, 16721827, 16537587, 17693683, 18669648, 19690332, 19608861, 21269460, 10097078
Pfam: PF02330

9.B.103.1.2  Related to MAM33-mitochondrial acidic matrix protein; of 260 aas.
Example: Matrix protein of Claviceps purpurea (Ergot fungus) (Sphacelia segetum)
Protein: M1W124 - Related to MAM33-mitochondrial acidic matrix protein - Claviceps purpurea (strain 20.1) (Ergot fungus)

9.B.103.1.3  Mam33-like mitochondrial acidic matrix protein of 265 aa
Example: Mam33-like mitochondrial acidic matrix protein of Zostera marina
Protein: KMZ66701.1 - Mam33-like mitochondrial acidic matrix protein - Zostera marina